A biochemical reaction

[Equation]
L-Tyrosine + Hydrogen peroxide <=> 3,4-Dihydroxy-L-phenylalanine + H2O

[Compounds]
- H2O (C00001, H2O)
- Hydrogen peroxide (C00027, H2O2)
- L-Tyrosine (C00082, C9H11NO3)
- 3,4-Dihydroxy-L-phenylalanine (C00355, C9H11NO4)

[Substrate-product pairs]
- L-Tyrosine / 3,4-Dihydroxy-L-phenylalanine (RC00046)

[Pathways]
- Tyrosine metabolism (map00350)
- Metabolic pathways (map01100)
- Biosynthesis of secondary metabolites (map01110)

Name of this reaction: L-tyrosine:hydrogen-peroxide oxidoreductase (L-dopa-forming)
KEGG reaction R12611

[Enzymes]
- L-tyrosine peroxygenase (EC 1.11.2.6)

[Orthologs]
- L-tyrosine peroxygenase (lmbB2, K24287)
